Arhgef18 (MGI:MGI:2142567)
Organism: Mus musculus
Type: Gene Ontology causal activity model

Annotated activities:
- Arhgef18 has guanyl-nucleotide exchange factor activity [sequence orthology: GO_REF:0000008]
- Arhgef18 acts causally upstream of or within regulation of cell shape [sequence orthology: GO_REF:0000008]
- Arhgef18 acts causally upstream of or within actin cytoskeleton organization [sequence orthology: GO_REF:0000008]
- Arhgef18 acts causally upstream of or within small GTPase-mediated signal transduction [sequence orthology: GO_REF:0000008]
Other statements:
- Arhgef18 (located in apical part of cell) [sequence orthology: GO_REF:0000008]